SET
Type: protein
Organism: Homo sapiens
Identifier: Q01105
Protein name: Protein SET

Curated causal relations that act on it:
- SETBP1 (SET-binding protein) up-regulates SET by binding.
  Evidence (PMID 22566606; Homo sapiens): Setbp1 was shown to form a complex with set and pp2a, enhancing the stability of set and its inhibition of pp2a.
- PIK3CG (Phosphatidylinositol 4,5-bisphosphate 3-kinase catalytic subunit gamma isoform) up-regulates the activity of SET by phosphorylation.
  Evidence (PMID 21419339; Homo sapiens): We show that PI3Kgamma phosphorylates I2PP2A on serine 9 and 93 residues resulting in enhanced interaction of I2PP2A with PP2A.
- CLN8 (Protein CLN8) down-regulates the activity of SET by binding.
  Evidence (PMID 30453012; Homo sapiens, HEK-293 cell): CLN8 interacts with ceramide binding proteins PP2A and I2PP2A. We showed that the phosphorylation levels of several substrates of PP2A, namely Akt, S6 kinase, and GSK3β, were decreased in CLN8 disease patient fibroblasts. This reduction can be reversed by inhibiting PP2A phosphatase activity with cantharidin, suggesting a higher PP2A activity in CLN8-deficient cells. The phosphorylation levels of PP2A substrates are decreased in the absence of CLN8.
- GZMA (Granzyme A) down-regulates SET by cleavage.
  Evidence (PMID 11555662; Homo sapiens): Gzma cleaved the nucleosome assembly protein set after lys176 and disrupted its nucleosome assembly activity.
- PRKD2 (Serine/threonine-protein kinase D2) down-regulates the activity of SET by phosphorylation at Ser171 (S-->I).
  Evidence (PMID 23251465; Homo sapiens): In conclusion, the roles of protein kinase D2 and its substrate SET in T cell activation were investigated and we found that protein kinase D2 phosphorylates Ser171 of SET, which resulted in the reduction of its inhibitory effect on PP2A phosphatase activity.